L-methionine biosynthesis via salvage pathway in Yersinia pseudotuberculosis serotype I (strain IP32953)

Class: Amino-acid biosynthesis

Sub-pathway: S-methyl-5-thio-alpha-D-ribose 1-phosphate from S-methyl-5'-thioadenosine (hydrolase route)
Step 1 of 2: 5'-methylthioadenosine/S-adenosylhomocysteine nucleosidase, gene mtnN (YPTB0747), UniProt Q66EE6, EC 3.2.2.9
  S-adenosyl-L-homocysteine + H2O = S-(5-deoxy-D-ribos-5-yl)-L-homocysteine + adenine [RHEA:17805]
  S-methyl-5'-thioadenosine + H2O = 5-(methylsulfanyl)-D-ribose + adenine [RHEA:13617]
  5'-deoxyadenosine + H2O => 5-deoxy-D-ribose + adenine [RHEA:29859]
  Evidence for the pathway: by sequence model
Step 2 of 2: Methylthioribose kinase, gene mtnK (YPTB0878), UniProt Q66E15, EC 2.7.1.100
  5-(methylsulfanyl)-D-ribose + ATP = 5-(methylsulfanyl)-alpha-D-ribose 1-phosphate + ADP + H(+) [RHEA:22312]
  Evidence for the pathway: by sequence model

Sub-pathway: L-methionine from S-methyl-5-thio-alpha-D-ribose 1-phosphate
Step 1 of 6: Methylthioribose-1-phosphate isomerase, gene mtnA (YPTB0877), UniProt Q66E16, EC 5.3.1.23
  5-(methylsulfanyl)-alpha-D-ribose 1-phosphate = 5-(methylsulfanyl)-D-ribulose 1-phosphate [RHEA:19989]
  Evidence for the pathway: by sequence model
Step 2 of 6: Methylthioribulose-1-phosphate dehydratase, gene mtnB (YPTB0874), UniProt Q66E19, EC 4.2.1.109
  5-(methylsulfanyl)-D-ribulose 1-phosphate = 5-methylsulfanyl-2,3-dioxopentyl phosphate + H2O [RHEA:15549]
  Cofactors: Zn(2+)
  Evidence for the pathway: by sequence model
Step 3 of 6: Enolase-phosphatase E1, gene mtnC (YPTB0875), UniProt Q66E18, EC 3.1.3.77
  5-methylsulfanyl-2,3-dioxopentyl phosphate + H2O = 1,2-dihydroxy-5-(methylsulfanyl)pent-1-en-3-one + phosphate [RHEA:21700]
  Cofactors: Mg(2+)
  Evidence for the pathway: by sequence model
Step 4 of 6: Enolase-phosphatase E1, gene mtnC (YPTB0875), UniProt Q66E18, EC 3.1.3.77
  5-methylsulfanyl-2,3-dioxopentyl phosphate + H2O = 1,2-dihydroxy-5-(methylsulfanyl)pent-1-en-3-one + phosphate [RHEA:21700]
  Cofactors: Mg(2+)
  Function: Bifunctional enzyme that catalyzes the enolization of 2,3-diketo-5-methylthiopentyl-1-phosphate (DK-MTP-1-P) into the intermediate 2-hydroxy-3-keto-5-methylthiopentenyl-1-phosphate (HK-MTPenyl-1-P), which is then dephosphorylated to form the acireductone 1,2-dihydroxy-3-keto-5-methylthiopentene (DHK-MTPene).
  Evidence for the pathway: by sequence model
Step 5 of 6: Acireductone dioxygenase, gene mtnD (YPTB0876), UniProt Q66E17, EC 1.13.11.54, 1.13.11.53
  1,2-dihydroxy-5-(methylsulfanyl)pent-1-en-3-one + O2 = 3-(methylsulfanyl)propanoate + CO + formate + 2 H(+) [RHEA:14161]
  1,2-dihydroxy-5-(methylsulfanyl)pent-1-en-3-one + O2 = 4-methylsulfanyl-2-oxobutanoate + formate + 2 H(+) [RHEA:24504]
  Cofactors: Fe(2+), Ni(2+)
  Function: Catalyzes 2 different reactions between oxygen and the acireductone 1,2-dihydroxy-3-keto-5-methylthiopentene (DHK-MTPene) depending upon the metal bound in the active site. Fe-containing acireductone dioxygenase (Fe-ARD) produces formate and 2-keto-4-methylthiobutyrate (KMTB), the alpha-ketoacid precursor of methionine in the methionine recycle pathway. Ni-containing acireductone dioxygenase (Ni-ARD) produces methylthiopropionate, carbon monoxide and formate, and does not lie on the methionine recycle pathway.
  Evidence for the pathway: by sequence model
